SynGO synapse annotation of Lrp4
GO-CAM causal activity model. Organism: Mus musculus.
Rationale: Figure 6: biochemical fractionation of mouse hippocampi showed LRP4 was enriched in the synaptic membrane fraction. LRP4 knockout controls confirmed antibody specificity.. Experimental description: Figure 6 legend: "Quantitative analysis of proteins in hippocampal lysates from wild-type and Lrp4-/-; Lrp4m mice." antibody: Lrp4 (1:2500; Neuromab, N207/27, Davis, CA)

Annotated activities:
1. activity of Lrp4 [PMID 25407677]
   occurs in: synapse (part of hippocampal formation) [PMID 25407677]

Gene products: Lrp4